Relations of Homo sapiens ZNF410 in Comparative Toxicogenomics Database, through Pathway Commons
This database curates links between chemicals and genes. Its gene-to-gene pairs are inferred by rule, often only because both genes are linked to the same chemical, so the cited papers may not show a direct effect.

ZNF410 has its expression controlled by INS [PMID 28628672].
ZNF410 is affected by 2-methylcholine [PMID 21179406]; 3-isobutyl-1-methyl-7H-xanthine [PMID 28628672]; FR900359 [PMID 37730182]; N(alpha)-methyl-L-tryptophan [PMID 31054353]; Resveratrol [PMID 23557933]; Zinc deficiency [PMID 18593933]; acrolein [PMID 32699268]; acrylamide [PMID 32763439]; alpha-pinene [PMID 32699268]; benzo[a]pyrene diol epoxide I [PMID 19150397]; bisphenol F [PMID 28628672]; cadmium atom [PMID 35301059]; carbamazepine [PMID 25979313]; cisplatin [PMID 27594783]; cyclosporin A [PMID 20106945, 25562108]; dexamethasone [PMID 28628672]; geraniol [PMID 27683099]; indometacin [PMID 28628672]; methotrexate [PMID 24449571]; methyl methanesulfonate [PMID 23649840]; ozone [PMID 32699268]; phenobarbital [PMID 19159669]; sodium arsenite [PMID 28595984]; sunitinib [PMID 31533062]; urethane [PMID 28818685].
ZNF410 is affected by volatile organic compound [PMID 32699268].